Ortholog: LuxR family transcriptional regulator, quorum-sensing system regulator CepR2
KEGG ortholog K20540
Symbol: cepR2

## Pathways
  Quorum sensing (map02024)

## Functional classification
  KEGG Orthology (KO) > Brite Hierarchies > Protein families: genetic information processing > Transcription factors
  Transcription factors > Prokaryotic type > Helix-turn-helix > LuxR family

## Cross-references
  COG: COG2771

## References
  Malott RJ et al. A Burkholderia cenocepacia orphan LuxR homolog is involved in quorum-sensing regulation. J Bacteriol 191:2447-60 (2009) doi:10.1128/JB.01746-08
